A human signalling or metabolic network element (an asterisk marks a variant)

[Definition]
PINK1 -> PRKN -> (CISD1,CISD2,FAF2,FKBP8,TOMM70,HK1) == (SQSTM1,OPTN,NDP52,TAX1BP1,NBR1) == LC3

[Steps]
Step 1: PINK1 activates PRKN.
Step 2: PRKN activates (CISD1,CISD2,FAF2,FKBP8,TOMM70,HK1) (((CISD1, CISD2, FAF2, FKBP8, TOMM70, HK1)).
Step 3: (CISD1,CISD2,FAF2,FKBP8,TOMM70,HK1) forms a complex with (SQSTM1,OPTN,NDP52,TAX1BP1,NBR1) (SQSTM1, OPTN, CALCOCO2, TAX1BP1, NBR1).
Step 4: (SQSTM1,OPTN,NDP52,TAX1BP1,NBR1) forms a complex with LC3 (MAP1LC3A, MAP1LC3B, MAP1LC3B2, MAP1LC3C).

[Genes]
- PINK1; PTEN induced kinase 1 (GeneID 65018)
- PRKN; parkin RBR E3 ubiquitin protein ligase (GeneID 5071)
- CISD1; CDGSH iron sulfur domain 1 (GeneID 55847)
- CISD2; CDGSH iron sulfur domain 2 (GeneID 493856)
- FAF2; Fas associated factor family member 2 (GeneID 23197)
- FKBP8; FKBP prolyl isomerase 8 (GeneID 23770)
- TOMM70; translocase of outer mitochondrial membrane 70 (GeneID 9868)
- HK1; hexokinase 1 (GeneID 3098)
- SQSTM1; sequestosome 1 (GeneID 8878)
- OPTN; optineurin (GeneID 10133)
- CALCOCO2; calcium binding and coiled-coil domain 2 (GeneID 10241)
- TAX1BP1; Tax1 binding protein 1 (GeneID 8887)
- NBR1; NBR1 autophagy cargo receptor (GeneID 4077)
- MAP1LC3A; microtubule associated protein 1 light chain 3 alpha (GeneID 84557)
- MAP1LC3B; microtubule associated protein 1 light chain 3 beta (GeneID 81631)
- MAP1LC3B2; microtubule associated protein 1 light chain 3 beta 2 (GeneID 643246)
- MAP1LC3C; microtubule associated protein 1 light chain 3 gamma (GeneID 440738)

This network is PINK-Parkin-mediated autophagosome formation.
KEGG network element N01137, Homo sapiens
Type: Reference

[Network maps]
- Amyotrophic lateral sclerosis (nt06464)
- Pathways of neurodegeneration (nt06466)

[Pathways]
- Mitophagy - animal (hsa04137)

[References]
- Palikaras K et al. Mechanisms of mitophagy in cellular homeostasis, physiology and pathology. Nat Cell Biol 20:1013-1022 (2018) doi:10.1038/s41556-018-0176-2
- Yoo SM and Jung YK. A Molecular Approach to Mitophagy and Mitochondrial Dynamics. Mol Cells 41:18-26 (2018) doi:10.14348/molcells.2018.2277
- Sarraf SA et al. Landscape of the PARKIN-dependent ubiquitylome in response to mitochondrial depolarization. Nature 496:372-6 (2013) doi:10.1038/nature12043
- Ordureau A et al. Dynamics of PARKIN-Dependent Mitochondrial Ubiquitylation in Induced Neurons and Model Systems Revealed by Digital Snapshot Proteomics. Mol Cell 70:211-227.e8 (2018) doi:10.1016/j.molcel.2018.03.012
- Herhaus L and Dikic I. Expanding the ubiquitin code through post-translational modification. EMBO Rep 16:1071-83 (2015) doi:10.15252/embr.201540891
